BNC1 (Homo sapiens): relations recorded in PhosphoSitePlus

BNC1 has its phosphorylation controlled by PRKCA [PMID 9223293].